One subsystem of Published model iMO1056, a genome-scale metabolic model of Pseudomonas aeruginosa PAO1: 1 reaction and 1 gene.
The model file names no subsystems; reactions are grouped by the subsystem or pathway that their identifiers have in BiGG, VMH, KEGG or MetaCyc, so a group may be only a fragment of its pathway.

- ATP + D-Glucose → ADP + beta-D-glucose 6-phosphate + H+ in the cytosol. Glucokinase (EC 2.7.1.2), encoded by glk [PA3193].

Subsystem: GlycolysisGluconeogenesis